Automatic matches of the figure's words to Homo sapiens gene names (unchecked): STX4, INSR, VAMP2, CBL, GAB1, CRK, PTEN, SOCS3, GRB2, PDK1, FYN, TSC1, BAD, MTOR, PDE3B, GRB10, ACLY, EIF4E, LIPE, ELL

Caption: Insulin Receptor Signaling Pathway Targeted by Surgery-Responsive microRNAs. The canonical pathway for Insulin Receptor Signaling was highly ranked as a target for surgery-responsive microRNAs. Green color indicates predicted downregulation of target transcripts by differentially expressed microRNAs (i.e. upregulated microRNAs that inhibit mRNA target production), and red color indicates predicted upregulation of mRNA targets. Specific fold changes and microRNA-mRNA pairings are detailed in . The pathway was generated using QIAGEN’s Ingenuity Pathway Analysis (IPA®, QIAGEN Redwood City, www.qiagen.com/ingenuity).
Paper: CIRCULATING ADIPOCYTE-DERIVED EXOSOMAL MICRORNAs ASSOCIATED WITH DECREASED INSULIN RESISTANCE AFTER GASTRIC BYPASS. Monica J Hubal, et al. Obesity (Silver Spring). ;25(1):102-110. PMC5182153, F1
Pathway figure: Insulin Receptor Signaling Pathway Targeted by Surgery-Responsive microRNAs
